Organism: Polytolypa hystricis UAMH7299
Core enzymes: TC (SHC/OSC)

Genes, in cluster order
- polA (AJ80_03956; PGH19455.1): oxidosqualene cyclase PolA
- polB (AJ80_03957; PGH19456.1): cytochrome P450 monooxygenase PolB
- polC (AJ80_03958; PGH19457.1): cytochrome P450 monooxygenase PolC
- polD (AJ80_03959; PGH19458.1): cytochrome P450 monooxygenase PolD
- polE (AJ80_03960; PGH19459.1): cytochrome P450 monooxygenase PolE

References: PMID 36602159, doi:10.1039/d2ob02158g

The cluster makes polytolypin (FunBGCs FBGC00471).